PCM1 (pericentriolar material 1)
Signalling relations curated in SPIKE. Organism: Homo sapiens.

- Upstream: ATM regulates (effect not stated) PCM1 by phosphorylation [Matsuoka 2007, PMID 17525332]
- Interacts with: EXOC8 (IP) [PMID 16189514]; GSK3B [PMID 17139249]; TTC8 (IP) [PMID 16189514]; ABI2 (IP) [PMID 16189514]; BBS4 (IP) [PMID 16189514]; HAP1 (IP) [PMID 16713569]; ING5 (IP) [PMID 16189514]; KRT19 (IP) [PMID 16189514]; KRT15 (IP) [PMID 16189514]; EPS8 (IP) [PMID 16189514]; YWHAZ [PMID 15161933]